Tamoxifen
Coturnix japonica, Comparative Toxicogenomics Database, MeSH D013629

Interactions in context:
- Tamoxifen inhibits the reaction [estradiol 3-benzoate results in increased expression of AVP protein] (PMID 20170655)
- Tamoxifen inhibits the reaction [estradiol 3-benzoate results in increased expression of AVPR1B mRNA] (PMID 20170655)
